RHEA:41448: L-isoleucine 4-hydroxylase

Enzyme classification: EC 1.14.11.45, L-isoleucine 4-hydroxylase
Equation: L-isoleucine + 2-oxoglutarate + O2 = (4S)-4-hydroxy-L-isoleucine + succinate + CO2
Left side:
- L-isoleucine [L-isoleucine zwitterion]: CHEBI:58045; formula C6H13NO2, charge 0; SMILES CC[C@H](C)[C@H]([NH3+])C(=O)[O-]
- 2-oxoglutarate [2-oxoglutarate(2−)]: CHEBI:16810; formula C5H4O5, charge -2; SMILES O=C([O-])CCC(=O)C(=O)[O-]
- O2 [dioxygen]: CHEBI:15379; formula O2, charge 0; SMILES O=O
Right side:
- (4S)-4-hydroxy-L-isoleucine [(4S)-4-hydroxy-L-isoleucine zwitterion]: CHEBI:78247; formula C6H13NO3, charge 0; SMILES C[C@@H]([C@H](C)O)[C@H]([NH3+])C(=O)[O-]
- succinate [succinate(2−)]: CHEBI:30031; formula C4H4O4, charge -2; SMILES O=C([O-])CCC(=O)[O-]
- CO2 [carbon dioxide]: CHEBI:16526; formula CO2, charge 0; SMILES O=C=O
Reaction SMILES (left to right): CC[C@H](C)[C@H]([NH3+])C(=O)[O-].O=C([O-])CCC(=O)C(=O)[O-].O=O>>C[C@@H]([C@H](C)O)[C@H]([NH3+])C(=O)[O-].O=C([O-])CCC(=O)[O-].O=C=O
Status: approved, chemically balanced.
Gene Ontology function: GO:0102394 L-isoleucine 4-hydroxylase activity
Cross-references: MetaCyc RXN-13635; KEGG R10723

Enzymes curated in Swiss-Prot (1 proteins, 1 organisms):
- Bacillus thuringiensis: ido, L-isoleucine-4-hydroxylase (E2GIN1; experimental; PMID:19850012, PMID:20665018, PMID:21821743)

Literature: PMID:39243999, PMID:19850012
